Category: lipoma
Organism: Homo sapiens
Source: CancerGeneCensus, tumour types somatic

Members (3):
- ACKR3, EBF1, LHFPL6